# APEX1
Type: protein
Organism: Homo sapiens
Identifier: P27695
Protein name: DNA repair nuclease/redox regulator APEX1

Curated causal relations that act on it:
1. CDK5 (Cyclin-dependent kinase 5) up-regulates the activity of APEX1 by phosphorylation at Thr233 (NKKNAGFtPQERQGF).
  Evidence (PMID 21727086; Homo sapiens): Apurinic/apyrimidinic endonuclease-1 (APE1) is a multifunctional DNA repair/gene regulatory protein in mammalian cells, and was recently reported to be phosphorylated at Thr233 by CDK5.
2. CSNK2A1 (Casein kinase II subunit alpha) up-regulates the activity of APEX1 by phosphorylation at Ser123 (HQYWSAPsDKEGYSG).
  Evidence (PMID 10023679; Chlorocebus aethiops, COS cell): Here we demonstrate that APE/Ref-1 is phosphorylated by casein kinase II (CKII). This was shown for both the recombinant APE/Ref-1 protein (Km=0.55 mM) and for APE/Ref-1 expressed in COS cells. Phosphorylation of APE/Ref-1 did not alter the repair activity of the enzyme, whereas it stimulated its redox capability towards AP-1, thus promoting DNA binding activity of AP-1.
3. ERCC6 (DNA excision repair protein ERCC-6) down-regulates the activity of APEX1 by binding.
  Evidence (PMID 17567611; Homo sapiens; Regulation): CSB stimulates the AP site incision activity of APE1 on normal (i.e. fully paired) and bubble AP-DNA substrates, with the latter being more pronounced (up to 6-fold). This activation is ATP-independent, and specific for the human CSB and full-length APE1 protein. CSB and APE1 were also found in a common protein complex in human cell extracts, and recombinant CSB, when added back to CSB-deficient whole cell extracts, resulted in increased total AP site incision capacity.
4. MDM2 (E3 ubiquitin-protein ligase Mdm2) destabilizes APEX1 by ubiquitination.
  Evidence (PMID 21727086; Homo sapiens): Once the reaction proceeds beyond the monoubiquitination stage, MDM2 polyubiquitinates APE1 for degradation.
5. PRKN (E3 ubiquitin-protein ligase parkin) destabilizes APEX1 by ubiquitination.
  Evidence (PMID 27148961; Homo sapiens): Based on these results, we conclude that Parkin directly ubiquitinates APE1. These results indicated that degradation of APE1 by Parkin was limited compared to the transiently expressed APE1, suggesting that a large portion of APE1 is not in contact with the Parkin and PINK1 without induction of stresses such as oxidative stress.